1,6-anhydro-N-acetylmuramate degradation in Xanthomonas euvesicatoria pv. vesicatoria (strain 85-10) (Xanthomonas campestris pv. vesicatoria)

Class: Amino-sugar metabolism

Member: Anhydro-N-acetylmuramic acid kinase, gene anmK (XCV4012), UniProt Q3BNC0, EC 2.7.1.170
  1,6-anhydro-N-acetyl-beta-muramate + ATP + H2O = N-acetyl-D-muramate 6-phosphate + ADP + H(+) [RHEA:24952]
  Evidence for the pathway: by sequence model
